# Olopatadine
KEGG drug group DG01039

Class
* Anti-allergic agent
* DG01557  Histamine receptor antagonist
* DG01482  Histamine receptor H1 antagonist

Members
* D08293  Olopatadine (INN)
* D01192  Olopatadine hydrochloride (JP19/USP)  <JP/US>

Comment
* ATC code: R01AC08 S01GX09
